Pathway figure: Triple negative breast cancer: shedding light onto the role of pi3k/akt/mtor pathway
Paper: Triple negative breast cancer: shedding light onto the role of pi3k/akt/mtor pathway. Daniela Massihnia, et al. Oncotarget. 2016 Sep 13;7(37):60712-60722. PMC5312414, F1
Candidate Homo sapiens genes, from OCR of the figure and alias matching: PTEN, TSC2, RHEB, MTOR

Caption: The PI3K signaling pathway is triggered by activation of receptor tyrosine kinase (RTK) in cell membrane. After binding to the growth factors, the intracellular domain of RTK is phosphorylated, and PI3K is activated. Activated PI3K phosphorylates PIP2 to produce PIP3. The tumor suppressor phosphatase and tensin homolog (PTEN) could negatively regulate this process via dephosphorylation of PIP3. Activated PIP3 could prompt the phosphorylation of Akt and further stimulate the Akt-­mediated activation of downstream targets, including the Bcl-2 family members, Mdm2 and tuberous sclerosis complex 2 (TSC2). Activated Akt inhibits the Rheb GTPase activity of TSC1/2 complex by phosphorylating TSC2. Then, activated Rheb promotes mTOR complex 1 (mTORC1) to phosphorylate p70S6 and 4E binding protein1 (4EBP1), resulting in dysregulation of protein synthesis and cell survival.
